MNXR158378: Alpha-N-Acetylneuraminate Alpha-2, 8-Sialyltransferase

Reaction: Monosialylgalactosylgloboside + UDP-N-acetyl-alpha-D-galactosamine = V3(Neuac)2-Gb5Cer ((Gal)3 (GalNAc)1 (Glc)1 (Neu5Ac)2 (Cer)1) + UDP
Not balanced or not checked.
Compounds:
- Monosialylgalactosylgloboside (MNXM1092279; biggM:M02491)
- UDP-N-acetyl-alpha-D-galactosamine (MNXM1100890; chebi:67138), C17H25N3O17P2, charge -2, SMILES CC(=O)N[C@H]1[C@@H](OP(=O)([O-])OP(=O)([O-])OC[C@H]2O[C@@H](N3C=CC(=O)NC3=O)[C@H](O)[C@@H]2O)O[C@H](CO)[C@H](O)[C@@H]1O
- V3(Neuac)2-Gb5Cer ((Gal)3 (GalNAc)1 (Glc)1 (Neu5Ac)2 (Cer)1) (MNXM1092284; biggM:M03131)
- UDP (MNXM1102128; chebi:58223), C9H11N2O12P2, charge -3, SMILES O=C1C=CN([C@@H]2O[C@H](COP(=O)([O-])OP(=O)([O-])[O-])[C@@H](O)[C@H]2O)C(=O)N1

The same reaction in each source database:
- BiGG HMR_0814 (Alpha-N-Acetylneuraminate Alpha-2, 8-Sialyltransferase): UDP C9H11N2O12P2 + V3(Neuac)2-Gb5Cer ((Gal)3 (GalNAc)1 (Glc)1 (Neu5Ac)2 (Cer)1) = UDP-N-acetyl-D-galactosamine + Monosialylgalactosylgloboside
